Reaction: Unknown (MNXM1104963) + H2O2 (MNXM732620) = N(1),N(12)-diethylspermine (MNXM64034) + O2 (MNXM735438) + H2O (WATER)
Not balanced or not checked.
Compounds:
- Unknown (MNXM1104963; sabiorkM:7)
- H2O2 (MNXM732620; chebi:16240), H2O2, charge 0, SMILES [H]OO[H]
- N(1),N(12)-diethylspermine (MNXM64034; chebi:90282), C14H34N4, charge 0, SMILES CCNCCCNCCCCNCCCNCC
- O2 (MNXM735438; chebi:15379), O2, charge 0, SMILES O=O
- H2O (WATER; mnx:WATER), H2O, charge 0, SMILES [H]O[H]

The same reaction in each source database:
- SABIO-RK: H2O + O2 + N1,N12-Diethylspermine = Unknown + H2O2

Names: N(1)-acetylpolyamine oxidase
EC numbers: 1.5.3.13 (N(1)-acetylpolyamine oxidase)
Source identifiers: SABIO-RK 15833
MetaNetX MNXR195211
